Pathway figure: KD on oxidative stress and mitochondrial function
Paper: Ketogenic Diet and Thyroid Function: A Delicate Metabolic Balancing Act. Petar Vranjić, et al. Curr Issues Mol Biol. 2025 Sep;47(9). PMC12468144, F2
Automatic matches of the figure's words to Homo sapiens gene names (unchecked): GABPA, NFE2L2, SOD1, SOD2, SOD3, SLC2A1, TNF, IL18, IL1A, IL1B, IL6, NLRP3, ACACA, UCP1, ATP8A2

Caption: Effects of KD on oxidative stress and mitochondrial function. KD increases ketone bodies (BHB, AcAc), which reduce ROS formation, activates the Nrf2/ARE signaling pathway, and suppresses NLRP3 inflammasome activity, thereby reducing pro-inflammatory cytokines (TNF-α, IL-1β, IL-6, IL-18). In parallel, KD promotes mitochondrial biogenesis, upregulates uncoupling proteins and enhances metabolic efficiency, while reducing ATP production as part of adaptive energy conservation. Abbreviations: BHB—β-hydroxybutyrate; AcAc—acetoacetate; ROS—reactive oxygen species; Nrf2/ARE—nuclear factor erythroid 2-related factor 2/antioxidant response element; SOD—superoxide dismutase; NQO—NAD(P) H:quinone oxidoreductase; GLUT—glutathione transferase; NLRP3—NOD-like receptor protein 3 inflammasome; UCP—uncoupling protein; ATP—adenosine-triphosphate
